Possible Homo sapiens genes, matched automatically to the figure's text: STAT3, SLC7A11, CAT, ACSL4, LPO, CDH2, CDH1

Caption: Schematic representation of the molecular mechanism by which AloAB suppresses HNSCC progression via inhibition of the STAT3/SLC7A11 signaling. AloAB treatment downregulated STAT3 expression, which subsequently reduced the expression of its downstream target SLC7A11. Under normal conditions, STAT3 promoted SLC7A11 expression, which maintained redox homeostasis by upregulating antioxidant enzymes such as SOD, CAT, GSH, GPx, and GPX4, and prevented ferroptosis by lowering MDA, ACSL4, lipid peroxidation (LPO), and intracellular iron levels. In addition, SLC7A11 facilitated epithelial–mesenchymal transition (EMT) by increasing the expression of N-cadherin and Vimentin and suppressing E-cadherin. These molecular events collectively contributed to enhanced proliferation, migration, and invasion of HNSCC cells. AloAB inhibited this pathway, thereby inducing oxidative stress and ferroptosis, reversing EMT, and ultimately suppressing tumor progression
Paper: Mechanistic insights into Aloin-mediated regulation of STAT3/SLC7A11 signaling in head and neck squamous cell carcinoma. Li-Jian Wang, et al. Cytotechnology. 2025 Jul 3;77(4). PMC12229470, F6
Pathway figure: Molecular mechanism by which AloAB suppresses HNSCC progression via inhibition of the STAT3/SLC7A11 signaling
